# deleted in liver cancer protein
KEGG ortholog K20632
Symbol: DLC

Diseases
  Colorectal cancer (H00020)

Functional classification
  KEGG Orthology (KO) > Brite Hierarchies > Protein families: genetic information processing > Membrane trafficking
  Membrane trafficking > Others > Rho GTPase associated proteins > Rho GTPase-activating proteins

Genes in model organisms
  Homo sapiens (human): DLC1, STARD13, STARD8
  Mus musculus (house mouse): Stard8, Stard13, Dlc1
  Drosophila melanogaster (fruit fly): cv-c
  Caenorhabditis elegans (nematode): gei-1
  Rattus norvegicus (rat): Stard8, Stard13, Dlc1
  Danio rerio (zebrafish): stard13b, stard13a, stard8, si:dkeyp-23e4.3, dlc1

Cross-references
  GO: 0005096

References
  Low JS et al. A novel isoform of the 8p22 tumor suppressor gene DLC1 suppresses tumor growth and is frequently silenced in multiple common tumors. Oncogene 30:1923-35 (2011) doi:10.1038/onc.2010.576
  Leung TH et al. Deleted in liver cancer 2 (DLC2) suppresses cell transformation by means of inhibition of RhoA activity. Proc Natl Acad Sci U S A 102:15207-12 (2005) doi:10.1073/pnas.0504501102
  Kawai K et al. START-GAP3/DLC3 is a GAP for RhoA and Cdc42 and is localized in focal adhesions regulating cell morphology. Biochem Biophys Res Commun 364:783-9 (2007) doi:10.1016/j.bbrc.2007.10.052
